Caption: Figure 5. DEAD box RNA helicases function in the E. coli cold stress response. Association of the five E. coli DEAD-box RNA helicases with cellular pathways associated with cold stress is indicated. DeaD is present at significantly reduced levels at 37°C with expression induced in response to cold stress at 15°C. DeaD helicase activity is associated with a number of cellular pathways. RhlE, SrmB, DeaD and DbpA function in ribosome biogenesis, including 50S and 30S subunit assembly. Whether these helicases function in a linear sequence of reactions associated with 50S subunit assembly or RhlE dictates either an SrmB- or DeaD-specific pathway, as proposed by Jain, remains to be elucidated. At 37°C, RhlE is proposed to direct initial assembly followed by SrmB while at 15°C, RhlE is proposed to direct a DeaD-dependent pathway, possibly associated with formation of a cold-adapted ribosome. Evidence for DeaD functioning at a late stage in 30S assembly has also been presented, aiding association of S1 and thus S2 onto the ribosome. RhlB is an integral subunit of the RNA degradosome at 37°C, catalyzing RNA turnover. The degradosome complex assembles into two interacting cytoskeletal helices, one formed by RNase E and one by RhlB. At 15°C, DeaD and potentially RhlE can functionally replace RhlB, creating a cold-specific degradosome. DeaD also enhances translation at low temperature, potentially by removing RNA secondary structure which prevents translation initiation. However, this effect has been ascribed to reflect DeaD loading of S1 and S2 onto the 30S subunit late in assembly, rather than DeaD unwinding of 5′ UTR secondary structure. Evidence for RNA helicase function in the degradosome catalyzed turnover of sRNA-mRNA complexes, directed to the degradosome by the RNA chaperone Hfq, is circumstantial, although evidence has been presented indicating that RNA helicase activity could be required under specific conditions, for example cold stress. Resch et al. have shown that DeaD is a cofactor required for regulation of rpoS translation by the sRNA, DsrA. At low growth temperature, rpoS translation depends upon DsrA binding which relieves the iss blocking ribosome entry to the rpoS ribosome-binding site. DeaD is proposed to unwind the iss secondary structure prior to Hfq annealing of DsrA to rpoS. It is also possible that DeaD RNA helicase activity extends to a requirement to unfold DsrA and/or Hfq removal once the rpoS-DsrA duplex is formed and/or the requirement for an annealing RNA helicase, such as CrhR, to anneal the mRNA-sRNA duplex before interaction with Hfq at low temperature.
Paper: RNA helicases. George W. Owttrim. RNA Biol. 2013 Jan 1;10(1):96-110. PMC3590241, F5
Pathway figure: RNA helicases
